MOB, RASSF, SAV scaffolding proteins play an essential role in activating the Hippo pathway
The Hippo Tumor Suppressor Pathway (YAP/TAZ/TEAD/MST/LATS) and EGFR-RAS-RAF-MEK in cancer metastasis. Mohammad Reza Zinatizadeh, et al. Genes Dis. 2021 Jan;8(1):48-60. PMC7859453, F1

MOB, RASSF, SAV scaffolding proteins play an essential role in activating the Hippo pathway. β-PIX and Ajuba scaffolds inhibit LATS's ability to phosphorylate YAP and trigger a positive response to JNK or ERK phosphorylation. ERK can phosphorylate KIBRA (upstream activator of SAV) and increase growth. RAS-MAPK scaffolds enhance MAPK signaling and help to suppress Hippo signaling. Activation of YAP transcription increases IQGAP, EGFR, and growth factors.

Possible Homo sapiens genes, matched automatically to the figure's text: AREG, EREG, EGF, NF2, AJUBA
Possible Mus musculus genes, matched automatically to the figure's text: Areg, Ereg, Egf, Nf2, ras, Ajuba
